# IL20/24 to IL20R/22R signaling
KEGG network element N01273, Homo sapiens
Type: Reference

Definition:
(IL20,IL24) -> (IL22RA1+IL20RB)

Steps:
1) (IL20,IL24) activates (IL22RA1+IL20RB).

Genes:
IL20; interleukin 20 (GeneID 50604)
IL24; interleukin 24 (GeneID 11009)
IL22RA1; interleukin 22 receptor subunit alpha 1 (GeneID 58985)
IL20RB; interleukin 20 receptor subunit beta (GeneID 53833)

Network maps:
Cytokine-cytokine receptor interaction (viruses) (nt06150)

Pathways:
Cytokine-cytokine receptor interaction (hsa04060)

References:
Akdis M et al. Interleukins (from IL-1 to IL-38), interferons, transforming growth factor beta, and TNF-alpha: Receptors, functions, and roles in diseases. J Allergy Clin Immunol 138:984-1010 (2016) doi:10.1016/j.jaci.2016.06.033
